# JX21108
Type: synthetic organic

Targets:
1. Plasmodium falciparum histone deacetylase 1 (pEC50 8.4; plasmodium falciparum dd2; SYBR Green I assay (72 hours); PMID 33311461)
2. Plasmodium falciparum histone deacetylase 1 (pEC50 8.2; plasmodium falciparum nf54; Parasite late stage (IV) gametocyte assay using luciferase reporter line; PMID 33311461)
3. Plasmodium falciparum histone deacetylase 1 (pEC50 7.4; plasmodium falciparum nf54; Parasite early stage (II) gametocyte assay using luciferase reporter line; PMID 33311461)
4. Plasmodium falciparum histone deacetylase 1 [HDAC1] (pEC50 8.4; plasmodium falciparum 3d7; SYBR Green I assay (72 hours); PMID 33311461)